Relations of Homo sapiens TBC1D3F in Comparative Toxicogenomics Database, through Pathway Commons

TBC1D3F is affected by Lactic Acid [PMID 30851411]; aflatoxin B1 [PMID 21641981]; all-trans-retinoic acid [PMID 16249480]; benzo[a]pyrene [PMID 26238291]; cadmium atom [PMID 24376830]; copper(II) sulfate [PMID 19549813]; cyclosporin A [PMID 22147139]; tris(2-butoxyethyl) phosphate [PMID 29024780]; valproic acid [PMID 29154799].